Pathway figure: Illustration of a Basic Pathway (BP08)
Paper: A kinetic mathematical model of comprehensive iron metabolism in a respiring yeast cell: a basic-pathways approach to solving a large system dynamically. Paul A. Lindahl, et al. Biometals. 2025 Dec 10;39(1). PMC12852300, F3
Text mining of the figure suggests these Homo sapiens genes: ACACA, WDTC1, ATP8A2, ATP5F1A, ATP5PF

Caption: Illustration of a Basic Pathway (BP08). See text for a description
